protein-L-histidine (3S)-3-hydroxylase
Rhea reaction RHEA:54256

Enzyme classification: EC 1.14.11.79, protein-L-histidine (3S)-3-hydroxylase
Equation: L-histidyl-[protein] + 2-oxoglutarate + O2 = (3S)-3-hydroxy-L-histidyl-[protein] + succinate + CO2
Left side:
- L-histidyl-[protein]: GENERIC:9745; reactive part L-histidine residue (CHEBI:29979)
- 2-oxoglutarate [2-oxoglutarate(2−)]: CHEBI:16810; formula C5H4O5, charge -2; SMILES O=C([O-])CCC(=O)C(=O)[O-]
- O2 [dioxygen]: CHEBI:15379; formula O2, charge 0; SMILES O=O
Right side:
- (3S)-3-hydroxy-L-histidyl-[protein]: GENERIC:13840; reactive part (3S)-3-hydroxy-L-histidine residue (CHEBI:138021)
- succinate [succinate(2−)]: CHEBI:30031; formula C4H4O4, charge -2; SMILES O=C([O-])CCC(=O)[O-]
- CO2 [carbon dioxide]: CHEBI:16526; formula CO2, charge 0; SMILES O=C=O
Reaction SMILES (left to right): *N[C@@H](CC1=CNC=N1)C(*)=O.O=C([O-])CCC(=O)C(=O)[O-].O=O>>*N[C@H](C(*)=O)[C@H](O)C1=CNC=N1.O=C([O-])CCC(=O)[O-].O=C=O
Status: approved, chemically balanced.
Gene Ontology function: GO:0036139 peptidyl-histidine dioxygenase activity
Cross-references: MetaCyc RXN-22839
General form of 2 reaction(s):
- L-histidyl-[ribosomal protein uL15] + 2-oxoglutarate + O2 = (3S)-3-hydroxy-L-histidyl-[ribosomal protein uL15] + succinate + CO2 (RHEA:54024)
- L-histidyl-[ankyrin-repeat domain protein] + 2-oxoglutarate + O2 = (3S)-3-hydroxy-L-histidyl-[ankyrin-repeat domain protein] + succinate + CO2 (RHEA:54264)

Enzymes curated in Swiss-Prot (12 proteins, 8 organisms):
- Homo sapiens (Human): RIOX2, Ribosomal oxygenase 2 (Q8IUF8; experimental; PMID:23103944); RIOX1, Ribosomal oxygenase 1 (Q9H6W3; physiological direction left-to-right; experimental; PMID:23103944)
- Bos taurus (Bovine): RIOX1, Ribosomal oxygenase 1 (A5PK74; physiological direction left-to-right; by similarity); RIOX2, Ribosomal oxygenase 2 (Q5EA24; by similarity)
- Branchiostoma floridae (Florida lancelet) (Amphioxus): BRAFLDRAFT_123918, Bifunctional lysine-specific demethylase and histidyl-hydroxylase NO66 (C3XRY1)
- Danio rerio (Zebrafish) (Brachydanio rerio): riox1, Ribosomal oxygenase 1 (A3KP59; physiological direction left-to-right; by similarity)
- Gallus gallus (Chicken): RIOX1, Ribosomal oxygenase 1 (Q5ZMM1; physiological direction left-to-right; by similarity)
- Mus musculus (Mouse): Riox2, Ribosomal oxygenase 2 (Q8CD15; by similarity); Riox1, Ribosomal oxygenase 1 (Q9JJF3; physiological direction left-to-right; by similarity)
- Pongo abelii (Sumatran orangutan) (Pongo pygmaeus abelii): RIOX2, Ribosomal oxygenase 2 (Q5R673; by similarity)
- Rattus norvegicus (Rat): Riox1, Ribosomal oxygenase 1 (D3ZU57; physiological direction left-to-right; by similarity); Riox2, Ribosomal oxygenase 2 (Q8CFC1; by similarity)

Literature: PMID:23103944, PMID:19927124
